Lactic Acid
Mus musculus, Comparative Toxicogenomics Database, MeSH D019344

Lactic Acid results in decreased expression of protein:
- Cxcl2 (PMID 23178550)

Lactic Acid results in increased expression of protein:
- Il1a (PMID 23178550)

Interactions in context:
- [Sodium Lactate results in increased abundance of Lactic Acid] which results in increased expression of ABCA8A mRNA (PMID 39922521)
- [Sodium Lactate results in increased abundance of Lactic Acid] which results in increased expression of ACSBG1 mRNA (PMID 39922521)
- [BRL 37344 binds to and results in increased activity of ADRB3 protein] which results in increased abundance of Lactic Acid (PMID 20930473)
- AHR promotes the reaction [beta-Naphthoflavone results in decreased abundance of Lactic Acid] (PMID 21849270)
- AHR results in decreased abundance of Lactic Acid (PMID 21849270)
- [Sodium Lactate results in increased abundance of Lactic Acid] which results in increased expression of ANGPTL4 mRNA (PMID 39922521)
- [Sodium Lactate results in increased abundance of Lactic Acid] which results in increased expression of ANKRD23 mRNA (PMID 39922521)
- [Sodium Lactate results in increased abundance of Lactic Acid] which results in increased expression of ANKRD37 mRNA (PMID 39922521)
- [Sodium Lactate results in increased abundance of Lactic Acid] which results in increased expression of ARG1 mRNA (PMID 39922521)
- ARNT promotes the reaction [beta-Naphthoflavone results in decreased abundance of Lactic Acid] (PMID 21849270)
- [Sodium Lactate results in increased abundance of Lactic Acid] which results in increased expression of ATP13A4 mRNA (PMID 39922521)
- [Sodium Lactate results in increased abundance of Lactic Acid] which results in increased expression of BNIP3 mRNA (PMID 39922521)
- [Sodium Lactate results in increased abundance of Lactic Acid] which results in increased expression of CBLL1 mRNA (PMID 39922521)
- [Sodium Lactate results in increased abundance of Lactic Acid] which results in increased expression of CCL20 mRNA (PMID 39922521)
- [Sodium Lactate results in increased abundance of Lactic Acid] which results in increased expression of CD53 mRNA (PMID 39922521)
- [Sodium Lactate results in increased abundance of Lactic Acid] which results in increased expression of CDCP3 mRNA (PMID 39922521)
- [Sodium Lactate results in increased abundance of Lactic Acid] which results in increased expression of CFAP54 mRNA (PMID 39922521)
- [Sodium Lactate results in increased abundance of Lactic Acid] which results in increased expression of DACH2 mRNA (PMID 39922521)
- [Sodium Lactate results in increased abundance of Lactic Acid] which results in increased expression of DEGS1 mRNA (PMID 39922521)
- DISC1 gene mutant form results in decreased chemical synthesis of and results in decreased secretion of Lactic Acid (PMID 29643356)
- [Sodium Lactate results in increased abundance of Lactic Acid] which results in increased expression of DMP1 mRNA (PMID 39922521)
- [Sodium Lactate results in increased abundance of Lactic Acid] which results in increased expression of DNAH2OS mRNA (PMID 39922521)
- ERCC6 gene mutant form results in increased abundance of Lactic Acid (PMID 25440059)
- [Sodium Lactate results in increased abundance of Lactic Acid] which results in increased expression of FAM83A mRNA (PMID 39922521)
- [Sodium Lactate results in increased abundance of Lactic Acid] which results in increased expression of FCGR2B mRNA (PMID 39922521)
- GATA4 protein results in increased abundance of Lactic Acid (PMID 34087332)
- [Sodium Lactate results in increased abundance of Lactic Acid] which results in increased expression of GDF15 mRNA (PMID 39922521)
- [Sodium Lactate results in increased abundance of Lactic Acid] which results in increased expression of GPR137C mRNA (PMID 39922521)
- [Sodium Lactate results in increased abundance of Lactic Acid] which results in increased expression of GPR35 mRNA (PMID 39922521)
- [Sodium Lactate results in increased abundance of Lactic Acid] which results in increased expression of H1F3 mRNA (PMID 39922521)
- [Sodium Lactate results in increased abundance of Lactic Acid] which results in increased expression of H1F4 mRNA (PMID 39922521)
- [Sodium Lactate results in increased abundance of Lactic Acid] which results in increased expression of H2AC25 mRNA (PMID 39922521)
- [Sodium Lactate results in increased abundance of Lactic Acid] which results in increased expression of H2AC6 mRNA (PMID 39922521)
- [Sodium Lactate results in increased abundance of Lactic Acid] which results in increased expression of H2BC8 mRNA (PMID 39922521)
- [Sodium Lactate results in increased abundance of Lactic Acid] which results in increased expression of H3C10 mRNA (PMID 39922521)
- [Sodium Lactate results in increased abundance of Lactic Acid] which results in increased expression of H3C6 mRNA (PMID 39922521)
- [Sodium Lactate results in increased abundance of Lactic Acid] which results in increased expression of H3C7 mRNA (PMID 39922521)
- [Sodium Lactate results in increased abundance of Lactic Acid] which results in increased expression of H4C3 mRNA (PMID 39922521)
- [Sodium Lactate results in increased abundance of Lactic Acid] which results in increased expression of HECTD2OS mRNA (PMID 39922521)
- IDH2 protein mutant form results in increased abundance of Lactic Acid (PMID 27469509)
- Triazines inhibits the reaction [IDH2 protein mutant form results in increased abundance of Lactic Acid] (PMID 27469509)
- [Sodium Lactate results in increased abundance of Lactic Acid] which results in increased expression of IL1RL1 mRNA (PMID 39922521)
- [Sodium Lactate results in increased abundance of Lactic Acid] which results in increased expression of JUN mRNA (PMID 39922521)
- [Sodium Lactate results in increased abundance of Lactic Acid] which results in increased expression of KRT13 mRNA (PMID 39922521)
- [Sodium Lactate results in increased abundance of Lactic Acid] which results in increased expression of KRT76 mRNA (PMID 39922521)
- LEPR affects the abundance of Lactic Acid (PMID 20567778)
- [Sodium Lactate results in increased abundance of Lactic Acid] which results in increased expression of LRRC61 mRNA (PMID 39922521)
- [amyloid beta-protein (1-42) binds to MAPT protein] which results in decreased abundance of Lactic Acid (PMID 39172838)
- PF-06840003 inhibits the reaction [[amyloid beta-protein (1-42) binds to MAPT protein] which results in decreased abundance of Lactic Acid] (PMID 39172838)
- [Sodium Lactate results in increased abundance of Lactic Acid] which results in increased expression of MCTP2 mRNA (PMID 39922521)
- [Sodium Lactate results in increased abundance of Lactic Acid] which results in increased expression of MEGF10 mRNA (PMID 39922521)
- [Sodium Lactate results in increased abundance of Lactic Acid] which results in increased expression of METTL21C mRNA (PMID 39922521)
- [Sodium Lactate results in increased abundance of Lactic Acid] which results in increased expression of MIR221 mRNA (PMID 39922521)
- [Sodium Lactate results in increased abundance of Lactic Acid] which results in increased expression of MUC5B mRNA (PMID 39922521)
- [Sodium Lactate results in increased abundance of Lactic Acid] which results in decreased expression of NPHS1 protein (PMID 39922521)
- [Sodium Lactate results in increased abundance of Lactic Acid] which results in increased expression of OLR1 mRNA (PMID 39922521)
- [Sodium Lactate results in increased abundance of Lactic Acid] which results in increased expression of PADI4 mRNA (PMID 39922521)
- [Sodium Lactate results in increased abundance of Lactic Acid] which results in increased expression of PCDHGA8 mRNA (PMID 39922521)
- [Sodium Lactate results in increased abundance of Lactic Acid] which results in increased expression of PCDHGB2 mRNA (PMID 39922521)
- [Sodium Lactate results in increased abundance of Lactic Acid] which results in increased expression of PCDHGB7 mRNA (PMID 39922521)
- [Sodium Lactate results in increased abundance of Lactic Acid] which results in increased expression of PLB1 mRNA (PMID 39922521)
- POLG gene mutant form results in increased chemical synthesis of Lactic Acid (PMID 30038268)
- [Sodium Lactate results in increased abundance of Lactic Acid] which results in increased expression of PPP1R26 mRNA (PMID 39922521)
- [Sodium Lactate results in increased abundance of Lactic Acid] which results in increased expression of PRR32 mRNA (PMID 39922521)
- [Sodium Lactate results in increased abundance of Lactic Acid] which results in increased expression of PRR9 mRNA (PMID 39922521)
- [Sodium Lactate results in increased abundance of Lactic Acid] which results in increased expression of PTPRT mRNA (PMID 39922521)
- [Sodium Lactate results in increased abundance of Lactic Acid] which results in increased expression of RPS15A-PS3 mRNA (PMID 39922521)
- [Sodium Lactate results in increased abundance of Lactic Acid] which results in increased expression of RXFP4 mRNA (PMID 39922521)
- Lactic Acid affects the reaction [SLC22A12 protein affects the transport of Uric Acid] (PMID 14747372)
- SLCO1A4 protein affects the abundance of Lactic Acid (PMID 21561886)
- [Sodium Lactate results in increased abundance of Lactic Acid] which results in increased expression of SMIM30 mRNA (PMID 39922521)
- [Sodium Lactate results in increased abundance of Lactic Acid] which results in increased expression of SNORA23 mRNA (PMID 39922521)
- [Sodium Lactate results in increased abundance of Lactic Acid] which results in increased expression of SNORD17 mRNA (PMID 39922521)
- [Sodium Lactate results in increased abundance of Lactic Acid] which results in increased expression of SNORD43 mRNA (PMID 39922521)
- [Sodium Lactate results in increased abundance of Lactic Acid] which results in increased expression of SNORD57 mRNA (PMID 39922521)
- [Sodium Lactate results in increased abundance of Lactic Acid] which results in increased expression of SNORD83B mRNA (PMID 39922521)
- [Sodium Lactate results in increased abundance of Lactic Acid] which results in increased expression of SNTG1 mRNA (PMID 39922521)
- MK-886 promotes the reaction [SOD2 gene mutant form results in increased abundance of Lactic Acid] (PMID 25362851)
- SOD2 gene mutant form results in decreased abundance of Lactic Acid (PMID 25362851)
- SOD2 gene mutant form results in increased abundance of Lactic Acid (PMID 25362851)
- [Sodium Lactate results in increased abundance of Lactic Acid] which results in increased expression of SPP1 mRNA (PMID 39922521)
- [Sodium Lactate results in increased abundance of Lactic Acid] which results in increased expression of STAC3 mRNA (PMID 39922521)
- [Sodium Lactate results in increased abundance of Lactic Acid] which results in increased expression of SUSD5 mRNA (PMID 39922521)
- [Sodium Lactate results in increased abundance of Lactic Acid] which results in increased expression of TBC1D9 mRNA (PMID 39922521)
- [Sodium Lactate results in increased abundance of Lactic Acid] which results in increased expression of TENM2 mRNA (PMID 39922521)
- [Sodium Lactate results in increased abundance of Lactic Acid] which results in increased expression of TFRC mRNA (PMID 39922521)
- [Sodium Lactate results in increased abundance of Lactic Acid] which results in increased expression of TIE1 mRNA (PMID 39922521)
- [Sodium Lactate results in increased abundance of Lactic Acid] which results in increased expression of TRY5 mRNA (PMID 39922521)
- [Sodium Lactate results in increased abundance of Lactic Acid] which results in increased expression of TULP2 mRNA (PMID 39922521)
- [Sodium Lactate results in increased abundance of Lactic Acid] which results in increased expression of USP17LB mRNA (PMID 39922521)
- [Sodium Lactate results in increased abundance of Lactic Acid] which results in increased expression of USP43 mRNA (PMID 39922521)
- [Sodium Lactate results in increased abundance of Lactic Acid] which results in increased expression of VMA21 mRNA (PMID 39922521)
- [Sodium Lactate results in increased abundance of Lactic Acid] which results in increased expression of VMN2R3 mRNA (PMID 39922521)

Effects on cell and tissue processes:
- [[Glucose co-treated with imeglimin] affects carbohydrate metabolic process] which results in increased abundance of Lactic Acid, in Islets of Langerhans (PMID 40638403)
- NFE2L2 protein affects the reaction [[sodium arsenite results in increased carbohydrate metabolic process] which results in increased abundance of Lactic Acid], in Liver (PMID 33933676)
- [sodium arsenite results in increased carbohydrate metabolic process] which results in increased abundance of Lactic Acid, in Liver (PMID 33933676)
- Carbonyl Cyanide p-Trifluoromethoxyphenylhydrazone affects the reaction [Oligomycins inhibits the reaction [[Veratridine co-treated with Lactic Acid] results in increased cellular respiration]], in Brain, Synaptosomes, Mitochondria (PMID 27545309)
- Oligomycins inhibits the reaction [[Veratridine co-treated with Lactic Acid] results in increased cellular respiration], in Brain, Synaptosomes, Mitochondria (PMID 27545309)
- [Rotenone co-treated with Antimycin A] inhibits the reaction [Carbonyl Cyanide p-Trifluoromethoxyphenylhydrazone affects the reaction [Oligomycins inhibits the reaction [[Veratridine co-treated with Lactic Acid] results in increased cellular respiration]]], in Brain, Synaptosomes, Mitochondria (PMID 27545309)
- [Veratridine co-treated with Lactic Acid] results in increased cellular respiration, in Brain, Synaptosomes, Mitochondria (PMID 27545309)
- [bisphenol A results in decreased establishment of endothelial intestinal barrier] which results in increased abundance of Lactic Acid, in Serum (PMID 32540565)
- [penconazole affects glycolipid metabolic process] which results in increased abundance of Lactic Acid, in Liver (PMID 31733957)
- celastrol inhibits the reaction [[Dietary Fats affects glycolytic process] which results in increased abundance of Lactic Acid], in Quadriceps Muscle (PMID 35679966)
- [Dietary Fats affects glycolytic process] which results in increased abundance of Lactic Acid, in Quadriceps Muscle (PMID 35679966)
- [[Pyridostigmine Bromide co-treated with Permethrin] affects glycolytic process] which results in decreased abundance of Lactic Acid, in Brain (PMID 27984134)
- [Sodium Lactate results in increased abundance of Lactic Acid] which affects histone modification, in Podocytes, Cell Line, Transformed (PMID 39922521)
- [[Sodium Lactate results in increased abundance of Lactic Acid] which affects histone modification] which results in increased peptidyl-lysine modification, in Podocytes, Cell Line, Transformed (PMID 39922521)
- [dicholesteroyl diselenide results in decreased lactate dehydrogenase activity] which results in decreased oxidation of Lactic Acid, in Liver (PMID 20583318)
- [diphenyldiselenide results in decreased lactate dehydrogenase activity] which results in decreased oxidation of Lactic Acid, in Liver (PMID 20583318)
- [diphenyldiselenide results in decreased lactate dehydrogenase activity] which results in decreased oxidation of Lactic Acid, in Kidney (PMID 20583318)
- 2-(4-morpholinyl)-8-phenyl-4H-1-benzopyran-4-one inhibits the reaction [[bisphenol F affects lactate metabolic process] which results in increased abundance of Lactic Acid], in RAW 264.7 Cells, Extracellular Fluid (PMID 34147605)
- Acetylcysteine inhibits the reaction [NOX4 protein promotes the reaction [[[Lipopolysaccharides co-treated with IFNG1 protein] affects lactate metabolic process] which results in increased abundance of Lactic Acid]], in Microglia, Cell Line, Transformed (PMID 36762617)
- [[APP protein mutant form co-treated with PSEN1 protein mutant form] affects lactate metabolic process] which results in decreased abundance of Lactic Acid, in Hippocampus (PMID 39172838)
- Ascorbic Acid inhibits the reaction [[Diquat affects lactate metabolic process] which results in increased abundance of Lactic Acid], in Serum (PMID 33475796)
- [bisphenol F affects lactate metabolic process] which results in increased abundance of Lactic Acid, in RAW 264.7 Cells, Extracellular Fluid (PMID 34147605)
- [Cadmium affects lactate metabolic process] which results in increased abundance of Lactic Acid, in Serum (PMID 32711312)
- [[Cadmium Chloride results in increased abundance of Cadmium] which affects lactate metabolic process] which results in increased abundance of Lactic Acid, in Insulin-Secreting Cells, Cells, Cultured (PMID 33038468)
- Cadmium promotes the reaction [[Dextran Sulfate affects lactate metabolic process] which results in increased abundance of Lactic Acid], in Serum (PMID 32711312)
- [decabromodiphenyl ethane affects lactate metabolic process] which results in increased abundance of Lactic Acid, in Liver (PMID 35817173)
- Deoxyglucose inhibits the reaction [[bisphenol F affects lactate metabolic process] which results in increased abundance of Lactic Acid], in RAW 264.7 Cells, Extracellular Fluid (PMID 34147605)
- [Dextran Sulfate affects lactate metabolic process] which results in decreased abundance of Lactic Acid, in Colon (PMID 37385329)
- [Dextran Sulfate affects lactate metabolic process] which results in increased abundance of Lactic Acid, in Serum (PMID 32711312)
- Dichloroacetic Acid inhibits the reaction [[Glucose affects lactate metabolic process] which results in increased abundance of Lactic Acid], in Podocytes, Cell Line, Transformed (PMID 39922521)
- Dichloroacetic Acid inhibits the reaction [[Streptozocin affects lactate metabolic process] which results in increased abundance of Lactic Acid], in Plasma (PMID 39922521)
- [Diquat affects lactate metabolic process] which results in increased abundance of Lactic Acid, in Serum (PMID 33475796)
- [Doxorubicin affects lactate metabolic process] which affects the abundance of Lactic Acid, in Serum (PMID 36587877)
- [Doxorubicin affects lactate metabolic process] which results in increased abundance of Lactic Acid, in Heart (PMID 36100043)
- [Doxorubicin affects lactate metabolic process] which results in increased abundance of Lactic Acid, in Myocardium (PMID 36805482)
- [Endosulfan affects lactate metabolic process] which results in decreased abundance of Lactic Acid, in Testis (PMID 30502743)
- [endosulfan sulfate affects lactate metabolic process] which results in decreased abundance of Lactic Acid, in Testis (PMID 30502743)
- [Ethanol affects lactate metabolic process] which results in increased abundance of Lactic Acid, in Liver (PMID 39988212)
- [Formaldehyde affects lactate metabolic process] which results in increased abundance of Lactic Acid, in Hippocampus, Cells, Cultured (PMID 33259821)
- Fulvestrant inhibits the reaction [[bisphenol F affects lactate metabolic process] which results in increased abundance of Lactic Acid], in RAW 264.7 Cells, Extracellular Fluid (PMID 34147605)
- [Glucose affects lactate metabolic process] which results in increased abundance of Lactic Acid, in Podocytes, Cell Line, Transformed (PMID 39922521)
- [Glyphosate affects lactate metabolic process] which results in decreased abundance of Lactic Acid, in Testis (PMID 37087751)
- [Huang Qi co-treated with fuzi drug herbal] affects the reaction [[Doxorubicin affects lactate metabolic process] which affects the abundance of Lactic Acid], in Serum (PMID 36587877)
- IDO1 protein affects the reaction [[[APP protein mutant form co-treated with PSEN1 protein mutant form] affects lactate metabolic process] which results in decreased abundance of Lactic Acid], in Hippocampus (PMID 39172838)
- [[lead acetate results in increased abundance of Lead] which affects lactate metabolic process] which results in decreased abundance of Lactic Acid, in Testis (PMID 34508822)
- [[lead nitrate results in increased abundance of Lead] which affects lactate metabolic process] which results in increased abundance of Lactic Acid, in Insulin-Secreting Cells, Cells, Cultured (PMID 33038468)
- [[Lipopolysaccharides co-treated with IFNG1 protein] affects lactate metabolic process] which results in increased abundance of Lactic Acid, in Microglia, Cell Line, Transformed (PMID 36762617)
- [[Mercuric Chloride results in increased abundance of Mercury] which affects lactate metabolic process] which results in increased abundance of Lactic Acid, in Insulin-Secreting Cells, Cells, Cultured (PMID 33038468)
- [mono-(2-ethylhexyl)phthalate affects lactate metabolic process] which results in increased secretion of Lactic Acid, in 3T3-L1 Cells, Adipocytes (PMID 32522588)
- [nimbolide affects lactate metabolic process] which results in decreased abundance of Lactic Acid, in T-Lymphocytes, Cell Line, Tumor, Extracellular Fluid (PMID 33274819)
- NOX4 protein promotes the reaction [[[Lipopolysaccharides co-treated with IFNG1 protein] affects lactate metabolic process] which results in increased abundance of Lactic Acid], in Microglia, Cell Line, Transformed (PMID 36762617)
- Oxamic Acid inhibits the reaction [[Glucose affects lactate metabolic process] which results in increased abundance of Lactic Acid], in Podocytes, Cell Line, Transformed (PMID 39922521)
- Oxamic Acid inhibits the reaction [[Streptozocin affects lactate metabolic process] which results in increased abundance of Lactic Acid], in Plasma (PMID 39922521)
- [Paraquat affects lactate metabolic process] which results in decreased abundance of Lactic Acid, in Jejunum (PMID 34811946)
- [PF-06840003 affects lactate metabolic process] which results in increased abundance of Lactic Acid, in Hippocampus (PMID 39172838)
- PF-06840003 inhibits the reaction [[[APP protein mutant form co-treated with PSEN1 protein mutant form] affects lactate metabolic process] which results in decreased abundance of Lactic Acid], in Hippocampus (PMID 39172838)
- [Rosiglitazone affects lactate metabolic process] which results in increased secretion of Lactic Acid, in 3T3-L1 Cells, Adipocytes (PMID 32522588)
- Rotenone inhibits the reaction [[Glucose affects lactate metabolic process] which results in increased abundance of Lactic Acid], in Podocytes, Cell Line, Transformed (PMID 39922521)
- [Rutin affects lactate metabolic process] which results in increased abundance of Lactic Acid, in Serum (PMID 39053873)
- Rutin inhibits the reaction [[Zearalenone affects lactate metabolic process] which results in increased abundance of Lactic Acid], in Serum (PMID 39053873)
- ST2825 inhibits the reaction [[Paraquat affects lactate metabolic process] which results in decreased abundance of Lactic Acid], in Jejunum (PMID 34811946)
- [Streptozocin affects lactate metabolic process] which results in increased abundance of Lactic Acid, in Plasma (PMID 39922521)
- [Streptozocin affects lactate metabolic process] which results in increased abundance of Lactic Acid, in Kidney Cortex (PMID 39922521)
- [Telbivudine affects lactate metabolic process] which results in increased abundance of Lactic Acid, in Serum (PMID 37659625)
- [[Tobacco Smoke Pollution results in increased abundance of Particulate Matter] which affects lactate metabolic process] which results in increased abundance of Lactic Acid, in Lung (PMID 35787437)
- Zanamivir inhibits the reaction [[Ethanol affects lactate metabolic process] which results in increased abundance of Lactic Acid], in Liver (PMID 39988212)
- [Zearalenone affects lactate metabolic process] which results in increased abundance of Lactic Acid, in Serum (PMID 39053873)
- [Zinc Acetate results in increased abundance of Zinc] inhibits the reaction [[[lead acetate results in increased abundance of Lead] which affects lactate metabolic process] which results in decreased abundance of Lactic Acid], in Testis (PMID 34508822)
- [monobutyl phthalate affects lactic acid secretion] which results in increased secretion of Lactic Acid, in Sertoli Cells, Cell Line (PMID 36736749)
- [nimbolide results in increased negative regulation of glycolytic process] which results in decreased abundance of Lactic Acid, in Tumor Cells, Cultured (PMID 35199915)
- alpha-cyano-4-hydroxycinnamate inhibits the reaction [Lactic Acid inhibits the reaction [Ouabain results in decreased neural tissue regeneration]], in Sciatic Nerve (PMID 28700113)
- Lactic Acid inhibits the reaction [Ouabain results in decreased neural tissue regeneration], in Sciatic Nerve (PMID 28700113)
- alpha-cyano-4-hydroxycinnamate inhibits the reaction [Lactic Acid inhibits the reaction [Ouabain results in decreased neuron projection development]], in Ganglia, Spinal, Neurons, Cells, Cultured (PMID 28700113)
- Lactic Acid inhibits the reaction [Ouabain results in decreased neuron projection development], in Ganglia, Spinal, Neurons, Cells, Cultured (PMID 28700113)
- [methylone affects organic acid biosynthetic process] which results in increased abundance of Lactic Acid, in Hepatocytes, Cells, Cultured (PMID 31494693)
- [cyanoginosin LR affects regulation of carbohydrate metabolic process] which results in increased abundance of Lactic Acid, in Serum (PMID 26984711)
- [cyanoginosin LR affects regulation of carbohydrate metabolic process] which results in increased abundance of Lactic Acid, in Liver (PMID 26984711)
- [perfluorooctane sulfonic acid affects regulation of glucose metabolic process] which results in increased abundance of Lactic Acid, in Liver (PMID 31926186)
- [sodium arsenite affects regulation of glycolytic process] which results in decreased abundance of Lactic Acid, in Serum (PMID 25367288)
- [aristolochic acid I affects regulation of primary metabolic process] which results in decreased abundance of Lactic Acid, in Testis (PMID 31009690)
- [bisphenol A affects regulation of primary metabolic process] which results in decreased abundance of Lactic Acid, in Serum (PMID 30208560)
- [sodium arsenite affects regulation of primary metabolic process] which results in decreased abundance of Lactic Acid, in Serum (PMID 30208560)
- sodium arsenite promotes the reaction [[bisphenol A affects regulation of primary metabolic process] which results in decreased abundance of Lactic Acid], in Serum (PMID 30208560)
- [diosbulbin B results in increased response to chemical] which results in increased abundance of Lactic Acid, in Liver (PMID 32148032)
- [diosbulbin B results in increased response to chemical] which results in increased abundance of Lactic Acid, in Plasma (PMID 32148032)
- [beta-hexachlorocyclohexane affects tricarboxylic acid cycle] which results in increased abundance of Lactic Acid, in Liver (PMID 28397872)
